Pyridoxal 5'-phosphate biosynthesis in Clostridium acetobutylicum (strain ATCC 824 / DSM 792 / JCM 1419 / IAM 19013 / LMG 5710 / NBRC 13948 / NRRL B-527 / VKM B-1787 / 2291 / W)

Class: Cofactor biosynthesis

Member: Pyridoxal 5'-phosphate synthase subunit PdxS, gene pdxS (CA_C0594), UniProt Q97LG7, EC 4.3.3.6
  aldehydo-D-ribose 5-phosphate + D-glyceraldehyde 3-phosphate + L-glutamine = pyridoxal 5'-phosphate + L-glutamate + phosphate + 3 H2O + H(+) [RHEA:31507]
  Evidence for the pathway: by sequence model
Member: Pyridoxal 5'-phosphate synthase subunit PdxT, gene pdxT (CA_C0595), UniProt Q97LG6, EC 4.3.3.6, 3.5.1.2
  aldehydo-D-ribose 5-phosphate + D-glyceraldehyde 3-phosphate + L-glutamine = pyridoxal 5'-phosphate + L-glutamate + phosphate + 3 H2O + H(+) [RHEA:31507]
  L-glutamine + H2O = L-glutamate + NH4(+) [RHEA:15889]
  Evidence for the pathway: by sequence model
